References for The High Density Lipoprotein Delivery System (HDL-DS) Family (TC 2.B.132)
============================================================

Fox, C.A., A. Moschetti, and R.O. Ryan. (2021). Reconstituted HDL as a therapeutic delivery device. Biochim. Biophys. Acta. Mol. Cell Biol. Lipids 1866: 159025.